Gabrq (MGI:MGI:1888498)
Organism: Mus musculus
Type: Gene Ontology causal activity model

Annotated activities:
- Gabrq has GABA-A receptor activity [sequence similarity: PMID 10804200]
- Gabrq acts causally upstream of or within chloride transport [sequence similarity: PMID 10804200]
- Gabrq acts causally upstream of or within gamma-aminobutyric acid signaling pathway [sequence similarity: PMID 10804200]
Other statements:
- Gabrq (located in plasma membrane) [sequence similarity: PMID 10804200]
- Gabrq (part of signaling receptor complex) [sequence orthology: PMID 23382219]